Automatic matches of the figure's words to Homo sapiens gene names (unchecked): C5, ATP8A2, P2RX7, C3

Caption: Interaction between elements of purinergic signaling and activation of the complement cascade (ComC) in the induction of sterile inflammation in bone marrow (BM). Stimulatory factors released during tissue/organ injury, systemic mediators of inflammation, and pharmacological inducers of hematopoietic stem/progenitor cells (HSPC) mobilization activate Gr-1+ leukocytes in BM to release danger-associated molecular patterns (DAMP) molecules, including adenosine triphosphate (ATP) and reactive oxygen species (ROS). As a DAMP molecule, ATP is recognized by MBL, which activates the ComC and CoaC in an MASP-dependent manner (indicated on a graph as 1). By contrast, ROS exposes neoepitopes, and neoepitope–IgM complexes are also recognized by mannan-binding lectin (MBL). This leads to activation of the ComC by the MBL-dependent pathway. Both classical C5 convertase, as a product of C3 cleavage, and C5-like convertase activity, provided by thrombin cleaving C5 to release cleavage fragments C5a and desArgC5a, are crucial in the egress of HSPCs from BM. In addition to serving as a DAMP (indicated on a graph as 2), ATP also activates purinergic receptors expressed on the surface of HSPCs, in which P2X7 plays an important role in promoting calcium influx into cells (indicated on a graph as 2). This facilitates intracellular actin fiber rearrangement that is crucial in cell migration and egress from BM.
Paper: The Emerging Link Between the Complement Cascade and Purinergic Signaling in Stress Hematopoiesis. Mariusz Z. Ratajczak, et al. Front Immunol. 2018;9:1295. PMC5996046, F1
Pathway figure: Interaction between elements of purinergic signaling and activation of the complement cascade (ComC) in the induction of sterile inflammation in bone marrow (BM)
